Organisms with evidence: Rosa hybrid cultivar, Citrus x paradisi, Arabidopsis thaliana, Catharanthus roseus
Source: MetaCyc

Steps:
1. UDP-α-D-glucose + kaempferol => kaempferol 3-O-β-D-glucoside + UDP + H+ (EC 2.4.1.91)
   enzyme: kaempferol 3-O-glucosyltransferase [Rosa hybrid cultivar], encoded by UF3GT2 (A8CDW8)
   enzyme: kaempferol 3-O-glucosyltransferase, gene not recorded (protein flavonol 3-O-glucosyltransferase); inhibited by UDP (allosteric)
   enzyme: kaempferol 3-O-glucosyltransferase [Citrus x paradisi], encoded by F3OGT (C5MR71); inhibited by UDP (allosteric), Zn2+, Fe2+, tetranitromethane, Cu2+, 2,4-dinitrobenzenesulfonyl chloride, diethylpyrocarbonate, 1-fluoro-2,4-dinitrobenzene, N-bromosuccinimide, diacetyl, 5,5'-dithio-bis-2-nitrobenzoate
   enzyme: UDP-glucose:kaempferol 3-O-glucosyltransferase, gene not recorded (protein flavonol 3-O-glucosyltransferase)
   enzyme: flavonol 3-O-glucosyltransferase, gene not recorded
   enzyme: UDP-glucose:kaempferol 3-O-glucosyltransferase [Arabidopsis thaliana], encoded by AT4g01070, UGT73B2 (UGT73B2)
2. UDP-α-D-glucose + kaempferol 3-O-β-D-glucoside => kaempferol 3-O-β-gentiobioside + UDP (EC 2.4.1.-)
   enzyme: kaempferol-3-O-glucoside 1,6-glucosyltransferase [Catharanthus roseus], encoded by UGT3 (C5NN14); activated by (-)-methyl jasmonate
   enzyme: kaempferol-3-O-glucoside 1,6-glucosyltransferase, gene not recorded (protein curcumin glucoside 1,6-glucosyltransferase); activated by (-)-methyl jasmonate

Genes (5): UF3GT2, F3OGT, AT4g01070, UGT73B2, UGT3

This is the pathway kaempferol gentiobioside biosynthesis

Identifier: PWY-7143
Pathway class: Flavonol Biosynthesis
Linked pathways: kaempferol -> flavonol biosynthesis
Expected taxonomic range: Magnoliopsida
Expected taxonomic range: Magnoliopsida
